Relations of Homo sapiens ITCH in PhosphoSitePlus, through Pathway Commons

ITCH has its phosphorylation controlled by AKT1 [PMID 22424773, 30517763]; ATM [PMID 23435430]; FYN [PMID 16387660, 17053785]; SGK3 [PMID 16888620].